NAD de novo biosynthesis II (from tryptophan)

Organism: Saccharomyces cerevisiae S288C
Source: YeastPathways SGD 22.5

Steps:
[L-tryptophan degradation to 2-amino-3-carboxymuconate semialdehyde]
1. L-tryptophan + oxygen => N-formylkynurenine (EC 1.13.11.11, 1.13.11.52; RXN-8665)
   enzyme: tryptophan 2,3-dioxygenase, encoded by BNA2 (YJR078W); evidence: computational, PMID 12062417
2. H2O + N-formylkynurenine => L-kynurenine + formate + H+ (EC 3.5.1.9; ARYLFORMAMIDASE-RXN)
   enzyme: Arylformamidase, encoded by BNA7 (YDR428C)
   enzyme: arylformamidase, encoded by BNA3 (YJL060W); evidence: computational, PMID 12062417
3. L-kynurenine + oxygen + NADPH + H+ => H2O + NADP+ + 3-hydroxy-L-kynurenine (EC 1.14.13.9; KYNURENINE-3-MONOOXYGENASE-RXN)
   enzyme: kynurenine 3-monooxygenase, encoded by BNA4 (YBL098W); evidence: computational, PMID 12062417
4. 3-hydroxy-L-kynurenine + H2O => H+ + 3-hydroxyanthranilate + L-alanine (EC 3.7.1.3; 3-HYDROXY-KYNURENINASE-RXN)
   enzyme: kynureninase, encoded by BNA5 (YLR231C); evidence: experimental, PMID 12062417
5. oxygen + 3-hydroxyanthranilate => aminocarboxymuconate semialdehyde (EC 1.13.11.6; 1.13.11.6-RXN)
   enzyme: 3-hydroxyanthranilate 3,4-dioxygenase, encoded by BNA1 (YJR025C); evidence: experimental, PMID 9539135
[NAD biosynthesis from 2-amino-3-carboxymuconate semialdehyde]
6. aminocarboxymuconate semialdehyde => quinolinate + H2O + H+ (RXN-5721; spontaneous)
7. 5-phospho-α-D-ribose 1-diphosphate + quinolinate + 2 H+ => CO2 + diphosphate + β-nicotinate D-ribonucleotide (EC 2.4.2.19; QUINOPRIBOTRANS-RXN)
   enzyme: quinolinate phosphoribosyl transferase (decarboxylating), encoded by BNA6 (YFR047C); evidence: experimental, PMID 12062417
8. β-nicotinate D-ribonucleotide + ATP + H+ => diphosphate + nicotinate adenine dinucleotide (EC 2.7.7.18; NICONUCADENYLYLTRAN-RXN)
   enzyme: nicotinate nucleotide adenylyltransferase, encoded by NMA2 (YGR010W)
   enzyme: nicotinate nucleotide adenylyltransferase, encoded by NMA1 (YLR328W); activated by Ni2+; inhibited by Hg2+; Km β-nicotinate D-ribonucleotide 5000 µM, ATP 110 µM; evidence: experimental, PMID 3013296
9. ATP + nicotinate adenine dinucleotide + L-glutamine + H2O => H+ + L-glutamate + AMP + diphosphate + NAD+ (EC 6.3.5.1; NAD-SYNTH-GLN-RXN)
   enzyme: glutamine-dependent NAD synthase, encoded by QNS1 (YHR074W); evidence: experimental, PMID 4340699. Note: The glutamine-dependent NAD synthetase was purified to homogeneity from Saccharomyces cerevisiea and characterized in terms of physico-chemical and kinetic properties [PMID 4340699].

Genes (10): BNA2, BNA7, BNA3, BNA4, BNA5, BNA1, BNA6, NMA2, NMA1, QNS1

Identifier: NADSYN-PWY
Synonyms: nicotinamide adenine dinucleotide biosynthesis
Pathway class: NAD Biosynthesis
Part of: superpathway of NAD biosynthesis
Sub-pathways: NAD biosynthesis from 2-amino-3-carboxymuconate semialdehyde; L-tryptophan degradation to 2-amino-3-carboxymuconate semialdehyde
Linked pathways: β-nicotinate D-ribonucleotide -> NAD salvage pathway V (PNC V cycle); NAD+ -> NAD salvage pathway IV (from nicotinamide riboside)
References: PMID 12062417

Summary:
Nicotinamide adenine dinucleotide (NAD) is an essential cofactor for cellular redox reactions and energy metabolism. NAD also has been shown to be an important substrate in a variety of biological processes, including transcriptional regulation, DNA repair, calcium-dependent signaling pathways, calorie-restriction-mediated life-span extension and age-associated diseases [PMID 12736687, 12648681]. NAD appears to affect these processes by regulating the Sir2p family of NAD-dependent deacetylases (Sirtuins) [PMID 12648681].

There are a number of pathways for NAD biosynthesis. In yeast and most other organisms, the two major pathways are de novo synthesis of NAD (the de novo pathway) and regeneration of NAD from its nicotinamide degradation products (the NAD salvage pathway) [PMID 12972620, 12648681]. NAD is synthesized de novo from tryptophan via kynurenine [PMID 12972620]. In this pathway tryptophan is converted to nicotinic acid mononucleotide (NAMN) in 6 enzymatic steps (catalyzed by Bna1-2p, and Bna4-7p) and one non-enzymatic step [PMID 12972620]. At NAMN the de novo pathway converges with the NAD salvage pathway and the last two steps to NAD are shared [PMID 12972620, 12648681]. In the yeast NAD salvage pathway, the vitamin precursors nicotinamide and nicotinic acid are converted to NAMN, the point of convergence with the de novo pathway [PMID 12648681]. The steps from nicotinic acid to NAD were elucidated by Preiss and Handler and are sometimes referred to as the Preiss-Handler pathway [PMID 13416279, 13563526]. Yeast can also import extracellular nicotinic acid into the cell by the permease Tna1p and then convert it into NAD via the Preiss-Handler pathway [PMID 12648681]. 

There are four additional pathways for synthesizing NAD in yeast: two salvage pathways from the vitamin precursor nicotinamide riboside (NR) and two salvage pathways from nicotinic acid riboside (NaR) [PMID 15137942, 17482543, 17914902]. Three of these salvage pathways converge first with the NAD salvage pathway and then with the de novo pathway, while the fourth, the NR salvage pathway I, is independent of both of these pathways. In the NR salvage pathway I, NR is phosphorylated to nicotinamide mononucleotide by the kinase Nrk1p, and then adenylated to NAD by Nma1p or Nma2p [PMID 15137942]. Bacteria such as Haemophilus influenza that lack the enzymes of the de novo and Preiss-Handler pathway can synthesize NAD from NR and nicotinamide mononucleotide as well [PMID 15137942]. Humans also appear to have this NR salvage pathway [PMID 15137942]. Yeast have a second NR salvage pathway (NR salvage pathway II) that is independent of Nrk1p; in NR salvage pathway II NR is split into a ribosyl product and nicotinamide, which is subsequently converted to NAD via enzymes of the NAD salvage pathway and de novo pathway [PMID 17482543]. The initial steps in the two NaR salvage pathways are similar to those of the NR salvage pathways and are catalyzed by the same enzymes; Nrk1p catalyzes the first step in the NR and NaR salvage pathways I and Urh1p and Pnp1p catalyze the first steps of the NR and NaR salvage pathways II [PMID 17914902].
